MNXR153129: C 4 sterol methyl oxidase 4 methylzymosterol

Reaction: 3 NADP(+) (MNXM5) + Zymosterol intermediate 1 (MNXM91328) + 4 H2O (WATER) = 4 methylzymosterol (MNXM731874) + 3 O2 (MNXM735438) + 3 NADPH (MNXM738702)
Not balanced or not checked.
Compounds:
- NADP(+) (MNXM5; chebi:58349), C21H25N7O17P3, charge -3, SMILES NC(=O)C1=CC=C[N+]([C@@H]2O[C@H](COP(=O)([O-])OP(=O)([O-])OC[C@H]3O[C@@H](N4C=NC5=C4N=CN=C5N)[C@H](OP(=O)([O-])[O-])[C@@H]3O)[C@@H](O)[C@H]2O)=C1
- Zymosterol intermediate 1 (MNXM91328; biggM:zym_int1)
- H2O (WATER; mnx:WATER), H2O, charge 0, SMILES [H]O[H]
- 4 methylzymosterol (MNXM731874; biggM:4mzym)
- O2 (MNXM735438; chebi:15379), O2, charge 0, SMILES O=O
- NADPH (MNXM738702; chebi:57783), C21H26N7O17P3, charge -4, SMILES NC(=O)C1=CN([C@@H]2O[C@H](COP(=O)([O-])OP(=O)([O-])OC[C@H]3O[C@@H](N4C=NC5=C4N=CN=C5N)[C@H](OP(=O)([O-])[O-])[C@@H]3O)[C@@H](O)[C@H]2O)C=CC1

The same reaction in each source database:
- BiGG C4STMO2 (C 4 sterol methyl oxidase 4 methylzymosterol): 4 H2O H2O + 3 Nicotinamide adenine dinucleotide phosphate + Zymosterol intermediate 1 C28H44O3 = 3 H+ + 3 Nicotinamide adenine dinucleotide phosphate - reduced + 3 O2 O2 + 4 methylzymosterol C28H46O
